Organism: Xylella fastidiosa (strain M12)

Member: S-adenosylmethionine:tRNA ribosyltransferase-isomerase, gene queA (Xfasm12_0673), UniProt B0U6A9, EC 2.4.99.17
  7-aminomethyl-7-carbaguanosine(34) in tRNA + S-adenosyl-L-methionine = epoxyqueuosine(34) in tRNA + adenine + L-methionine + 2 H(+) [RHEA:32155]
  Location: Cytoplasm
  Evidence for the pathway: by sequence model
Member: NADPH-dependent 7-cyano-7-deazaguanine reductase, gene queF (Xfasm12_1548), UniProt B0U3N1, EC 1.7.1.13
  7-aminomethyl-7-carbaguanine + 2 NADP(+) = 7-cyano-7-carbaguanine + 2 NADPH + 3 H(+) [RHEA:13409]
  Location: Cytoplasm
  Function: Catalyzes the NADPH-dependent reduction of 7-cyano-7-deazaguanine (preQ0) to 7-aminomethyl-7-deazaguanine (preQ1).
  Evidence for the pathway: by sequence model
Member: Queuine tRNA-ribosyltransferase, gene tgt (Xfasm12_0191), UniProt B0U1P6, EC 2.4.2.29
  7-aminomethyl-7-carbaguanine + guanosine(34) in tRNA = 7-aminomethyl-7-carbaguanosine(34) in tRNA + guanine [RHEA:24104]
  Cofactors: Zn(2+)
  Evidence for the pathway: by sequence model

Pathway: tRNA-queuosine biosynthesis (trna modification) in Xylella fastidiosa (strain M12).
